LPA1-mediated PKD2 activation promotes LPA-induced tissue factor expression via the p38A and JNK2 MAPK pathways in smooth muscle cells
LPA1-mediated PKD2 activation promotes LPA-induced tissue factor expression via the p38α and JNK2 MAPK pathways in smooth muscle cells. Feng Hao, et al. J Biol Chem. 2021 Oct;297(4):101152. PMC8502912, F8

Summary illustration of the signaling pathways for LPA induction of TF expression in SMCs. LPA initiates its signaling pathways through LPA1 and activates intracellular PKDs. Activation of PKD2 further activates downstream p38α and JNK2, leading to induction of TF expression. The previous reported LPA-induced MEK1/2-ERK pathway () is found to be PKD-independent, but cross talks with JNK, contributing to TF expression.

Automatic matches of the figure's words to Homo sapiens gene names (unchecked): GANAB, LPA, PKD1, PKD2, TF
